Pathway figure: Cholesterol affects tumor cells by modulating immune responses, ferroptosis, tumor cell stemness, and the DNA damage response
Paper: Functional significance of cholesterol metabolism in cancer: from threat to treatment. Mingming Xiao, et al. Exp Mol Med. 2023 Sep;55(9):NA. PMC10545798, F8
Candidate Homo sapiens genes, from OCR of the figure and alias matching: CD36, JAK2, STAT3, GPX4, KLHL27, HMGCR, LPCAT3, FDPS, ZMYND8

Caption: Cholesterol is related to various immune cells, including DCs, CD8+ cells, neutrophils, NK cells, macrophages, and γδ-T cells, to regulate the cellular immune response. IPP regulates GPX4 activity and ferroptosis by promoting Sec-tRNA maturation. Cholesterol activates cellular signaling pathways downstream of sonic hedgehog, Notch and receptor tyrosine kinases and promotes stem cell development. In addition, ZMYND8/SREBP2-coordinated enhancer–promoter interactions activate the MVA pathway and promote intestinal stemness. FDPS is critical for cell stemness. Statins, inhibitors of HMGCR, affect the DDR by inhibiting CHK1 and p53 activity.
